MetR regulon
Silicibacter pomeroyi DSS-3, RegPrecise 3

Biological process: Methionine biosynthesis
Effector: Homocysteine
Regulator family: LysR
Regulator locus tag: SPO3015
Regulog: MetR - Rhodobacterales
Regulator type: Transcription factor
Regulation mode: repressor (activator)
Size: 2 genes in 2 operons
Method: comparative genomics reconstruction; positions are relative to the first gene's start codon

Regulated operons:
Operon metF
  Site: ATGAAGTTGTCTCAC at -16 (score 4.8)
  metF (SPO3016): 5,10-methylenetetrahydrofolate reductase (EC 1.5.1.20)
Operon metR
  Site: GTGAGACAACTTCAT at -48 (score 4.8)
  metR (SPO3015): Homocysteine-responsive transcriptional regulator of methionine metabolism, LysR family
